One subsystem of iECSP_1301, a genome-scale metabolic model of Escherichia coli O157:H7 str. TW14359: 1 reaction and 5 genes.

reaction | equation | compartment | EC | gene rule | PMID
Salmochelin S4 Fe III transport via ton system extracellular | H+ [periplasm] + Salmochelin-S4-Fe-III [extracellular space] → H+ [cytosol] + Salmochelin-S4-Fe-III [periplasm] | several | - | (fepA or cirA) and (tonB and exbD and exbB) | -

Subsystem: Transport Outer Membrane